S-Nitrosothiols
Rattus norvegicus, Comparative Toxicogenomics Database, MeSH D026403

Effects on cell and tissue processes:
- [Nitrites affects reactive nitrogen species metabolic process] which results in increased abundance of S-Nitrosothiols, in Stomach (PMID 34543659)
- [Nitrites affects reactive nitrogen species metabolic process] which results in increased abundance of S-Nitrosothiols, in Plasma (PMID 34543659)
- [Nitrites affects reactive nitrogen species metabolic process] which results in increased abundance of S-Nitrosothiols, in Heart (PMID 34543659)
- [Nitrites affects reactive nitrogen species metabolic process] which results in increased abundance of S-Nitrosothiols, in Liver (PMID 34543659)
- tempol inhibits the reaction [[Nitrites affects reactive nitrogen species metabolic process] which results in increased abundance of S-Nitrosothiols], in Liver (PMID 34543659)
- tempol promotes the reaction [[Nitrites affects reactive nitrogen species metabolic process] which results in increased abundance of S-Nitrosothiols], in Stomach (PMID 34543659)
- tempol promotes the reaction [[Nitrites affects reactive nitrogen species metabolic process] which results in increased abundance of S-Nitrosothiols], in Plasma (PMID 34543659)
